Pathway figure: Known Yeast Cell Cycle Interactions
Paper: Linear fuzzy gene network models obtained from microarray data by exhaustive search. Bahrad A Sokhansanj, et al. BMC Bioinformatics. 2004;5:108-108. PMC514698, F1
Possible Homo sapiens genes, matched automatically to the figure's text: CLN3, CDC6, CDC20

Caption: Known Yeast Cell Cycle Interactions. Schematic of known yeast cell cycle interactions between protein products of the twelve genes we studied (Table 1). An arrow indicates a positive interaction and a closed circle indicates a negative interaction. A dashed line indicates a protein-protein (e.g., phosphorylation, etc.) interaction and solid lines indicate direct transcriptional regulation. Genes are shown adjacent to each other when they are treated as a cluster in the KEGG pathway diagram (in the case of SBF and MBF the genes code for protein subunits). A connection inside a cluster indicates regulation of the whole cluster simultaneously. The interactions are located along an approximate time axis through the stages of the cell cycle (G1, S, G2).
